# HSD3, hydroxysteroid dehydrogenase 3 (Arabidopsis thaliana)

Lipid-related gene in the LIPID MAPS Proteome Database (LMP009640). Gene ID 823890. UniProt Q9STY7.

Synonyms: ATHSD3; HSD3; hydroxysteroid dehydrogenase 3; HYDROXYSTEROID DEHYDROGENASE 3
Alternate names: hydroxysteroid dehydrogenase 3
EC Number: 1.1.1.-
Summary: Encodes a putative hydroxysteroid dehydrogenase (HSD). Genes that encode HSD include: At5g50600 and At5g50700 (HSD1), At3g47350(HSD2), At3g47360(HSD3), At5g50590 and At5g50690(HSD4), At5g50770(HSD6) (Plant Cell Physiology 50:1463). Two copies of HSD1 and HSD4 exist due to a gene duplication event. In Plant Physiology 145:87, At5g50690 is HSD7, At4g10020 is HSD5.
Similarity: Belongs to the short-chain dehydrogenases/reductases (SDR) family. {ECO:0000305}.
Subcellular Location: Membrane {ECO:0000305}; Single-pass type II membrane protein {ECO:0000305}.
Reactome pathways: Glucocorticoid biosynthesis; Metabolism; Metabolism of lipids and lipoproteins; Metabolism of steroid hormones and vitamin D
GO function: oxidoreductase activity (IEA)
GO process: steroid biosynthetic process (IEA)
GO component: integral component of membrane (IEA)
Domains: Glucose/ribitol dehydrogenase; NAD(P)-binding domain; Short-chain dehydrogenase/reductase SDR; Short-chain dehydrogenase/reductase, conserved site